Ro 21-5104
Homo sapiens, Comparative Toxicogenomics Database, MeSH C057006

Ro 21-5104 results in increased expression of mRNA:
- ABCB1, CYP2B6, CYP2C8, CYP3A4, EPHX1, UGT1A3 (PMID 25313206)

Ro 21-5104 results in increased expression of protein:
- CYP2B6, CYP3A4 (PMID 25313206)

Interactions in context:
- NR1I2 mRNA promotes the reaction [Ro 21-5104 results in increased expression of CYP2B6 mRNA] (PMID 25313206)
- NR1I2 mRNA promotes the reaction [Ro 21-5104 results in increased expression of CYP3A4 mRNA] (PMID 25313206)
- Ro 21-5104 promotes the reaction [NR1I2 protein binds to NCOA1 protein] (PMID 25313206)
- Ro 21-5104 inhibits the reaction [NR1I2 protein binds to NCOR2 protein] (PMID 25313206)
- Ro 21-5104 binds to and results in increased activity of NR1I2 protein (PMID 25313206)
